Altered peroxisome proliferator–activated receptor alpha activity
Key event 2222, AOP-Wiki

Level of organisation: Molecular
Upstream events: Binding of (ant)agonist to peroxisome proliferator–activated receptor alpha

Part of:
- Reduced oligodendrocyte differentiation during neurodevelopment leading to impaired learning and memory (AOP 525, as key event)